5,6-dichloro-4-thia-5-hexenoyl-coenzyme A
organism not stated, Comparative Toxicogenomics Database, MeSH C092887

Interactions in context:
- ACADM protein results in increased oxidation of 5,6-dichloro-4-thia-5-hexenoyl-coenzyme A (PMID 7703241)
